Possible Homo sapiens genes, matched automatically to the figure's text: TOB1, NOG, ZFYVE16, ZBTB17, SKA1, BAMBI, LTBP1, SMAD3, DAXX, RHOA, FST, INHA, NOD1

Caption: KEGG TGF-beta signalling pathway. Genes specifically responding to rye in the jejunum of broilers are encircled in red and in IPEC-J2 cells in black. Overlapping genes ZFYVE16 and NOG are encircled by dashed red-black lines. The DEG ZBTB17 (alias MIZ1) and gene CDKNA1 (alias p21) were also part of the KEGG cell cycle pathway and integrated in the original scheme of the KEGG TGF-beta signalling pathway (encircled with a dashed line) and are discussed in the section of amoxicillin. Arrows indicate up (↑)- or down (↓)-regulation. Official gene symbols are provided for non-HUGO symbols used in the boxes of the pathway scheme (NOG = Noggin, SARA = ZFYVE16)
Paper: Enrichment of in vivo transcription data from dietary intervention studies with in vitro data provides improved insight into gene regulation mechanisms in the intestinal mucosa. Marcel Hulst, et al. Genes Nutr. 2017;12:11. PMC5390468, F2
Pathway figure: KEGG TGF-beta signalling pathway
